THOC7 (THO complex 7 homolog (Drosophila))
Signalling relations curated in SPIKE. Organism: Homo sapiens.

Interacts with: CHD3 (Y2H) [PMID 16169070, 17145710]; GOT2 (Y2H) [PMID 16169070, 17145710]; THOC5 [PMID 19059247]